# Septo-Optic Dysplasia
Organism: Homo sapiens
Source: DisGeNet, disease

Members (7):
ARNT2, FGFR1, HESX1, OTX2, PROKR2, SOX2, SOX3